Organism: Aspergillus parasiticus

Member: Aflatoxin biosynthesis regulatory protein, gene aflR, UniProt P43651
  Location: Nucleus
  Function: Involved in the regulation of aflatoxin biosynthesis. May have a role in nitrate assimilation and sclerotial morphogenesis.

Pathway: aflatoxin biosynthesis (mycotoxin biosynthesis) in Aspergillus parasiticus.
